# succinylglutamate desuccinylase
KEGG ortholog K05526
Symbol: astE
EC: 3.5.1.96

[Reactions catalysed]
* N-Succinyl-L-glutamate + H2O <=> L-Glutamate + Succinate (R00411)

[Pathways]
* Arginine and proline metabolism (map00330)
* Metabolic pathways (map01100)

[Modules]
* Arginine succinyltransferase pathway, arginine => glutamate (M00879)

[Functional classification]
* Enzymes > 3. Hydrolases > 3.5  Acting on carbon-nitrogen bonds, other than peptide bonds > 3.5.1  In linear amides > 3.5.1.96  succinylglutamate desuccinylase

[Genes in model organisms]
* Escherichia coli K-12 MG1655: astE
* Pseudomonas aeruginosa PAO1: aruE

[Cross-references]
* COG: COG2988
* GO: 0009017

[References]
* Itoh Y. Cloning and characterization of the aru genes encoding enzymes of the catabolic arginine succinyltransferase pathway in Pseudomonas aeruginosa. J Bacteriol 179:7280-90 (1997) PMID:9393691
